MNXR182786: TrnRxn_cpd30655

Reaction: copper(II) chloride dihydrate [side 1] = copper(II) chloride dihydrate [side 2]
Mass and charge balanced. Transport between compartments.

The same reaction in each source database:
- ModelSEED rxn39181 (TrnRxn_cpd30655): Copper (II) chloride dihydrate [inside] = Copper (II) chloride dihydrate [outside]
